# Sulfoacetyl-CoA
KEGG compound C19685

Properties
* Formula: C23H38N7O20P3S2
* Exact mass: 889.0826
* Mol weight: 889.64

Reactions
* Sulfoacetaldehyde + CoA + NADP+ <=> Sulfoacetyl-CoA + NADPH + H+ (R09557, EC 1.2.1.81)
* Sulfoacetate + CoA + ATP <=> Sulfoacetyl-CoA + AMP + Diphosphate (R13030, EC 6.2.1.-)
* Sulfoacetaldehyde + NAD+ + CoA <=> Sulfoacetyl-CoA + NADH + H+ (R13565)
* Sulfoacetyl-CoA + ADP + Orthophosphate <=> Sulfoacetate + ATP + CoA (R13566, EC 6.2.1.-)

Pathways
* Taurine and hypotaurine metabolism (map00430)
* Sulfoquinovose metabolism (map00566)

Cross-references
* PubChem: 135626153
